Operon: aaeR
Organism: Escherichia coli K-12 MG1655
Source: RegulonDB 14.5
Location: 3389520-3390449, forward strand
Promoter sequences: the transcription start is the capital letter

Genes in order:
1. aaeR (b3243): DNA-binding transcriptional activator AaeR

Transcription units:
- aaeR, from promoter aaeRp, start -24 from aaeR, sequence agattgatatttaatatattagcgtaactgttatgctgttatctatattatgtgatctaaAtcacttttaagtcagagtga; repressed by CRP-cyclic-AMP. Weak evidence.
